Tretinoin (part 4 of 10)
Mus musculus, Comparative Toxicogenomics Database, MeSH D014212

- [mono-(2-ethylhexyl)phthalate co-treated with Tretinoin] results in decreased expression of EN1 mRNA (PMID 36189433)
- [mono-(2-ethylhexyl)phthalate co-treated with Tretinoin] results in decreased expression of ENKUR mRNA (PMID 36189433)
- [perfluorooctane sulfonic acid co-treated with Tretinoin] results in decreased expression of ENO2 mRNA (PMID 23948355)
- [mono-(2-ethylhexyl)phthalate co-treated with Tretinoin] results in increased expression of ENPEP mRNA (PMID 36189433)
- [bisphenol A co-treated with Tretinoin] results in decreased expression of ENPP1 mRNA (PMID 30951980)
- [bisphenol F co-treated with Tretinoin] results in decreased expression of ENPP1 mRNA (PMID 30951980)
- [bisphenol S co-treated with Tretinoin] results in decreased expression of ENPP1 mRNA (PMID 30951980)
- [mono-(2-ethylhexyl)phthalate co-treated with Tretinoin] results in increased expression of ENPP1 mRNA (PMID 36189433)
- [mono-(2-ethylhexyl)phthalate co-treated with Tretinoin] results in increased expression of ENPP3 mRNA (PMID 36189433)
- [mono-(2-ethylhexyl)phthalate co-treated with Tretinoin] results in decreased expression of ENTPD1 mRNA (PMID 36189433)
- [mono-(2-ethylhexyl)phthalate co-treated with Tretinoin] results in increased expression of ENTPD3 mRNA (PMID 36189433)
- Tretinoin inhibits the reaction [EP300 protein binds to RETN promoter] (PMID 15047602)
- [bisphenol S co-treated with Tretinoin] results in decreased expression of EPAS1 mRNA (PMID 30951980)
- [bisphenol A co-treated with Tretinoin] results in decreased expression of EPCAM mRNA (PMID 30951980)
- [bisphenol F co-treated with Tretinoin] results in decreased expression of EPCAM mRNA (PMID 30951980)
- [bisphenol S co-treated with Tretinoin] results in decreased expression of EPCAM mRNA (PMID 30951980)
- [mono-(2-ethylhexyl)phthalate co-treated with Tretinoin] results in increased expression of EPCAM mRNA (PMID 36189433)
- [bisphenol F co-treated with Tretinoin] results in decreased expression of EPHA2 mRNA (PMID 30951980)
- [mono-(2-ethylhexyl)phthalate co-treated with Tretinoin] results in decreased expression of EPHA5 mRNA (PMID 36189433)
- [mono-(2-ethylhexyl)phthalate co-treated with Tretinoin] results in decreased expression of EPHA6 mRNA (PMID 36189433)
- [bisphenol F co-treated with Tretinoin] results in decreased expression of EPHX1 mRNA (PMID 30951980)
- [mono-(2-ethylhexyl)phthalate co-treated with Tretinoin] results in decreased expression of EPPIN mRNA (PMID 36189433)
- [bisphenol F co-treated with Tretinoin] results in decreased expression of EPS8L2 mRNA (PMID 30951980)
- HBEGF protein promotes the reaction [Tretinoin results in increased phosphorylation of ERBB2 protein] (PMID 16357442)
- [bisphenol F co-treated with Tretinoin] results in decreased expression of ERBB3 mRNA (PMID 30951980)
- [mono-(2-ethylhexyl)phthalate co-treated with Tretinoin] results in increased expression of ERBB3 mRNA (PMID 36189433)
- [mono-(2-ethylhexyl)phthalate co-treated with Tretinoin] results in decreased expression of ERICH6B mRNA (PMID 36189433)
- [mono-(2-ethylhexyl)phthalate co-treated with Tretinoin] results in increased expression of ESM1 mRNA (PMID 36189433)
- [mono-(2-ethylhexyl)phthalate co-treated with Tretinoin] results in increased expression of ESPN mRNA (PMID 36189433)
- [bisphenol F co-treated with Tretinoin] results in decreased expression of ESRP1 mRNA (PMID 30951980)
- [mono-(2-ethylhexyl)phthalate co-treated with Tretinoin] results in increased expression of ESX1 mRNA (PMID 36189433)
- [mono-(2-ethylhexyl)phthalate co-treated with Tretinoin] results in increased expression of ESYT3 mRNA (PMID 36189433)
- [bisphenol S co-treated with Tretinoin] results in decreased expression of ETHE1 mRNA (PMID 30951980)
- [bisphenol F co-treated with Tretinoin] results in decreased expression of ETS1 mRNA (PMID 30951980)
- [mono-(2-ethylhexyl)phthalate co-treated with Tretinoin] results in increased expression of ETV4 mRNA (PMID 36189433)
- [bisphenol F co-treated with Tretinoin] results in decreased expression of ETV5 mRNA (PMID 30951980)
- [bisphenol F co-treated with Tretinoin] results in decreased expression of EVA1B mRNA (PMID 30951980)
- [bisphenol F co-treated with Tretinoin] results in decreased expression of F11R mRNA (PMID 30951980)
- [bisphenol S co-treated with Tretinoin] results in decreased expression of F11R mRNA (PMID 30951980)
- [mono-(2-ethylhexyl)phthalate co-treated with Tretinoin] results in decreased expression of F2RL1 mRNA (PMID 36189433)
- [bisphenol A co-treated with Tretinoin] results in decreased expression of F3 mRNA (PMID 30951980)
- [bisphenol F co-treated with Tretinoin] results in decreased expression of F3 mRNA (PMID 30951980)
- [bisphenol S co-treated with Tretinoin] results in decreased expression of F3 mRNA (PMID 30951980)
- [bisphenol S co-treated with Tretinoin] results in decreased expression of F8A mRNA (PMID 30951980)
- NEUROD2 protein affects the reaction [Tretinoin results in increased expression of FABP7 mRNA] (PMID 16083855)
- [mono-(2-ethylhexyl)phthalate co-treated with Tretinoin] results in increased expression of FAM107A mRNA (PMID 36189433)
- [mono-(2-ethylhexyl)phthalate co-treated with Tretinoin] results in decreased expression of FAM155A mRNA (PMID 36189433)
- [bisphenol S co-treated with Tretinoin] results in increased expression of FAM177A mRNA (PMID 30951980)
- [bisphenol S co-treated with Tretinoin] results in decreased expression of FAM177A2 mRNA (PMID 30951980)
- [mono-(2-ethylhexyl)phthalate co-treated with Tretinoin] results in decreased expression of FAM180A mRNA (PMID 36189433)
- [mono-(2-ethylhexyl)phthalate co-treated with Tretinoin] results in decreased expression of FAM181B mRNA (PMID 36189433)
- [mono-(2-ethylhexyl)phthalate co-treated with Tretinoin] results in decreased expression of FAM198A mRNA (PMID 36189433)
- [bisphenol F co-treated with Tretinoin] results in decreased expression of FAM198B mRNA (PMID 30951980)
- [mono-(2-ethylhexyl)phthalate co-treated with Tretinoin] results in decreased expression of FAM43B mRNA (PMID 36189433)
- [mono-(2-ethylhexyl)phthalate co-treated with Tretinoin] results in decreased expression of FAM46C mRNA (PMID 36189433)
- [mono-(2-ethylhexyl)phthalate co-treated with Tretinoin] results in increased expression of FAM46D mRNA (PMID 36189433)
- [bisphenol S co-treated with Tretinoin] results in decreased expression of FAM69B mRNA (PMID 30951980)
- [mono-(2-ethylhexyl)phthalate co-treated with Tretinoin] results in increased expression of FAM78A mRNA (PMID 36189433)
- [mono-(2-ethylhexyl)phthalate co-treated with Tretinoin] results in increased expression of FAM81A mRNA (PMID 36189433)
- [mono-(2-ethylhexyl)phthalate co-treated with Tretinoin] results in decreased expression of FAM81B mRNA (PMID 36189433)
- [bisphenol S co-treated with Tretinoin] results in decreased expression of FAM89B mRNA (PMID 30951980)
- [mono-(2-ethylhexyl)phthalate co-treated with Tretinoin] results in increased expression of FAP mRNA (PMID 36189433)
- [bisphenol F co-treated with Tretinoin] results in decreased expression of FAS mRNA (PMID 30951980)
- [bisphenol F co-treated with Tretinoin] results in decreased expression of FBLN2 mRNA (PMID 30951980)
- [bisphenol A co-treated with Tretinoin] results in decreased expression of FBLN5 mRNA (PMID 30951980)
- [bisphenol F co-treated with Tretinoin] results in decreased expression of FBLN5 mRNA (PMID 30951980)
- [bisphenol S co-treated with Tretinoin] results in decreased expression of FBLN5 mRNA (PMID 30951980)
- [bisphenol A co-treated with Tretinoin] results in decreased expression of FBN1 mRNA (PMID 30951980)
- [bisphenol F co-treated with Tretinoin] results in decreased expression of FBN1 mRNA (PMID 30951980)
- [bisphenol S co-treated with Tretinoin] results in decreased expression of FBN1 mRNA (PMID 30951980)
- [bisphenol A co-treated with Tretinoin] results in decreased expression of FBN2 mRNA (PMID 30951980)
- [bisphenol F co-treated with Tretinoin] results in decreased expression of FBN2 mRNA (PMID 30951980)
- [bisphenol S co-treated with Tretinoin] results in decreased expression of FBN2 mRNA (PMID 30951980)
- [mono-(2-ethylhexyl)phthalate co-treated with Tretinoin] results in decreased expression of FBXO15 mRNA (PMID 36189433)
- [mono-(2-ethylhexyl)phthalate co-treated with Tretinoin] results in increased expression of FBXO32 mRNA (PMID 36189433)
- [mono-(2-ethylhexyl)phthalate co-treated with Tretinoin] results in decreased expression of FBXO41 mRNA (PMID 36189433)
- [bisphenol S co-treated with Tretinoin] results in increased expression of FBXW17 mRNA (PMID 30951980)
- [mono-(2-ethylhexyl)phthalate co-treated with Tretinoin] results in increased expression of FDX1 mRNA (PMID 36189433)
- [mono-(2-ethylhexyl)phthalate co-treated with Tretinoin] results in decreased expression of FENDRR mRNA (PMID 36189433)
- [mono-(2-ethylhexyl)phthalate co-treated with Tretinoin] results in decreased expression of FER1L4 mRNA (PMID 36189433)
- [mono-(2-ethylhexyl)phthalate co-treated with Tretinoin] results in increased expression of FGF1 mRNA (PMID 36189433)
- [mono-(2-ethylhexyl)phthalate co-treated with Tretinoin] results in decreased expression of FGF12 mRNA (PMID 36189433)
- FGF2 protein promotes the reaction [Tretinoin results in increased expression of GAB2 protein] (PMID 16009726)
- FGF2 protein promotes the reaction [Tretinoin results in increased expression of TUBB3 protein] (PMID 16009726)
- FGF2 protein results in decreased susceptibility to Tretinoin (PMID 16009726)
- GAB2 protein promotes the reaction [FGF2 protein results in decreased susceptibility to Tretinoin] (PMID 16009726)
- NR6A1 protein affects the reaction [Tretinoin results in decreased expression of FGF4 mRNA] (PMID 16166633)
- [mono-(2-ethylhexyl)phthalate co-treated with Tretinoin] results in decreased expression of FGF8 mRNA (PMID 36189433)
- [mono-(2-ethylhexyl)phthalate co-treated with Tretinoin] results in increased expression of FGF9 mRNA (PMID 36189433)
- [bisphenol F co-treated with Tretinoin] results in decreased expression of FHL3 mRNA (PMID 30951980)
- [bisphenol S co-treated with Tretinoin] results in decreased expression of FHL3 mRNA (PMID 30951980)
- [mono-(2-ethylhexyl)phthalate co-treated with Tretinoin] results in increased expression of FHOD3 mRNA (PMID 36189433)
- [bisphenol F co-treated with Tretinoin] results in decreased expression of FIBIN mRNA (PMID 30951980)
- [mono-(2-ethylhexyl)phthalate co-treated with Tretinoin] results in decreased expression of FIBIN mRNA (PMID 36189433)
- [mono-(2-ethylhexyl)phthalate co-treated with Tretinoin] results in increased expression of FIGLA mRNA (PMID 36189433)
- [bisphenol F co-treated with Tretinoin] results in decreased expression of FILIP1L mRNA (PMID 30951980)
- [bisphenol S co-treated with Tretinoin] results in decreased expression of FILIP1L mRNA (PMID 30951980)
- [bisphenol A co-treated with Tretinoin] results in increased expression of FIRRE mRNA (PMID 30951980)
- [bisphenol S co-treated with Tretinoin] results in decreased expression of FITM2 mRNA (PMID 30951980)
- [bisphenol A co-treated with Tretinoin] results in decreased expression of FKBP10 mRNA (PMID 30951980)
- [bisphenol F co-treated with Tretinoin] results in decreased expression of FKBP10 mRNA (PMID 30951980)
- [bisphenol S co-treated with Tretinoin] results in decreased expression of FKBP10 mRNA (PMID 30951980)
- [bisphenol F co-treated with Tretinoin] results in decreased expression of FLNA mRNA (PMID 30951980)
- [bisphenol F co-treated with Tretinoin] results in decreased expression of FLNB mRNA (PMID 30951980)
- [bisphenol F co-treated with Tretinoin] results in decreased expression of FLNC mRNA (PMID 30951980)
- [bisphenol S co-treated with Tretinoin] results in decreased expression of FLNC mRNA (PMID 30951980)
- [bisphenol A co-treated with Tretinoin] results in decreased expression of FLT1 mRNA (PMID 30951980)
- [bisphenol F co-treated with Tretinoin] results in decreased expression of FLT1 mRNA (PMID 30951980)
- [bisphenol S co-treated with Tretinoin] results in decreased expression of FLT1 mRNA (PMID 30951980)
- [mono-(2-ethylhexyl)phthalate co-treated with Tretinoin] results in decreased expression of FLT3 mRNA (PMID 36189433)
- [mono-(2-ethylhexyl)phthalate co-treated with Tretinoin] results in decreased expression of FLVCR2 mRNA (PMID 36189433)
- [mono-(2-ethylhexyl)phthalate co-treated with Tretinoin] results in decreased expression of FMN1 mRNA (PMID 36189433)
- [mono-(2-ethylhexyl)phthalate co-treated with Tretinoin] results in increased expression of FMO2 mRNA (PMID 36189433)
- [mono-(2-ethylhexyl)phthalate co-treated with Tretinoin] results in increased expression of FMR1NB mRNA (PMID 36189433)
- [bisphenol A co-treated with Tretinoin] results in decreased expression of FN1 mRNA (PMID 30951980)
- [bisphenol F co-treated with Tretinoin] results in decreased expression of FN1 mRNA (PMID 30951980)
- [bisphenol S co-treated with Tretinoin] results in decreased expression of FN1 mRNA (PMID 30951980)
- [mono-(2-ethylhexyl)phthalate co-treated with Tretinoin] results in increased expression of FNBP1 mRNA (PMID 36189433)
- [mono-(2-ethylhexyl)phthalate co-treated with Tretinoin] results in increased expression of FNDC1 mRNA (PMID 36189433)
- [bisphenol A co-treated with Tretinoin] results in decreased expression of FNDC10 mRNA (PMID 30951980)
- [bisphenol F co-treated with Tretinoin] results in decreased expression of FNDC10 mRNA (PMID 30951980)
- [mono-(2-ethylhexyl)phthalate co-treated with Tretinoin] results in decreased expression of FOSB mRNA (PMID 36189433)
- [bisphenol A co-treated with Tretinoin] results in decreased expression of FOSL2 mRNA (PMID 30951980)
- [bisphenol F co-treated with Tretinoin] results in decreased expression of FOSL2 mRNA (PMID 30951980)
- [mono-(2-ethylhexyl)phthalate co-treated with Tretinoin] results in increased expression of FOXA1 mRNA (PMID 36189433)
- [bisphenol S co-treated with Tretinoin] results in decreased expression of FOXA2 mRNA (PMID 30951980)
- [bisphenol S co-treated with Tretinoin] results in decreased expression of FOXD2 mRNA (PMID 30951980)
- [mono-(2-ethylhexyl)phthalate co-treated with Tretinoin] results in decreased expression of FOXD3 mRNA (PMID 36189433)
- [mono-(2-ethylhexyl)phthalate co-treated with Tretinoin] results in decreased expression of FOXF1 mRNA (PMID 36189433)
- [mono-(2-ethylhexyl)phthalate co-treated with Tretinoin] results in increased expression of FOXH1 mRNA (PMID 36189433)
- [mono-(2-ethylhexyl)phthalate co-treated with Tretinoin] results in increased expression of FOXL2 mRNA (PMID 36189433)
- mono-(2-ethylhexyl)phthalate promotes the reaction [Tretinoin results in increased expression of FOXL2 protein] (PMID 36189433)
- [mono-(2-ethylhexyl)phthalate co-treated with Tretinoin] results in increased expression of FOXL2OS mRNA (PMID 36189433)
- [mono-(2-ethylhexyl)phthalate co-treated with Tretinoin] results in decreased expression of FOXO6 mRNA (PMID 36189433)
- [bisphenol S co-treated with Tretinoin] results in decreased expression of FOXR1 mRNA (PMID 30951980)
- [mono-(2-ethylhexyl)phthalate co-treated with Tretinoin] results in decreased expression of FOXR1 mRNA (PMID 36189433)
- [mono-(2-ethylhexyl)phthalate co-treated with Tretinoin] results in decreased expression of FOXS1 mRNA (PMID 36189433)
- [mono-(2-ethylhexyl)phthalate co-treated with Tretinoin] results in decreased expression of FREM3 mRNA (PMID 36189433)
- FRMD7 protein affects the susceptibility to Tretinoin (PMID 19892780)
- [mono-(2-ethylhexyl)phthalate co-treated with Tretinoin] results in decreased expression of FRMPD4 mRNA (PMID 36189433)
- [bisphenol A co-treated with Tretinoin] results in increased expression of FSBP mRNA (PMID 30951980)
- [bisphenol S co-treated with Tretinoin] results in increased expression of FSBP mRNA (PMID 30951980)
- Tretinoin inhibits the reaction [Disulfiram inhibits the reaction [[FSHB protein co-treated with LHB protein co-treated with Testosterone] results in increased expression of LHCGR mRNA]] (PMID 22285649)
- [bisphenol A co-treated with Tretinoin] results in decreased expression of FST mRNA (PMID 30951980)
- [bisphenol F co-treated with Tretinoin] results in decreased expression of FST mRNA (PMID 30951980)
- [bisphenol S co-treated with Tretinoin] results in decreased expression of FST mRNA (PMID 30951980)
- [bisphenol A co-treated with Tretinoin] results in decreased expression of FSTL1 mRNA (PMID 30951980)
- [bisphenol F co-treated with Tretinoin] results in decreased expression of FSTL1 mRNA (PMID 30951980)
- [mono-(2-ethylhexyl)phthalate co-treated with Tretinoin] results in increased expression of FSTL3 mRNA (PMID 36189433)
- [mono-(2-ethylhexyl)phthalate co-treated with Tretinoin] results in increased expression of FTHL17 mRNA (PMID 36189433)
- [bisphenol S co-treated with Tretinoin] results in decreased expression of FTHL17B mRNA (PMID 30951980)
- [mono-(2-ethylhexyl)phthalate co-treated with Tretinoin] results in increased expression of FTHL17B mRNA (PMID 36189433)
- [mono-(2-ethylhexyl)phthalate co-treated with Tretinoin] results in increased expression of FTHL17D mRNA (PMID 36189433)
- [mono-(2-ethylhexyl)phthalate co-treated with Tretinoin] results in increased expression of FUT9 mRNA (PMID 36189433)
- FXN protein affects the susceptibility to Tretinoin (PMID 16120311)
- [bisphenol F co-treated with Tretinoin] results in decreased expression of FXYD3 mRNA (PMID 30951980)
- [bisphenol F co-treated with Tretinoin] results in decreased expression of FZD6 mRNA (PMID 30951980)
- [mono-(2-ethylhexyl)phthalate co-treated with Tretinoin] results in increased expression of FZD7 mRNA (PMID 36189433)
- [bisphenol F co-treated with Tretinoin] results in decreased expression of G6PC3 mRNA (PMID 30951980)
- [bisphenol S co-treated with Tretinoin] results in decreased expression of G6PC3 mRNA (PMID 30951980)
- GAB2 protein results in decreased susceptibility to Tretinoin (PMID 16009726)
- [mono-(2-ethylhexyl)phthalate co-treated with Tretinoin] results in decreased expression of GABBR2 mRNA (PMID 36189433)
- [mono-(2-ethylhexyl)phthalate co-treated with Tretinoin] results in decreased expression of GABRB2 mRNA (PMID 36189433)
- [mono-(2-ethylhexyl)phthalate co-treated with Tretinoin] results in decreased expression of GABRG3 mRNA (PMID 36189433)
- [mono-(2-ethylhexyl)phthalate co-treated with Tretinoin] results in increased expression of GABRQ mRNA (PMID 36189433)
- [mono-(2-ethylhexyl)phthalate co-treated with Tretinoin] results in decreased expression of GAL mRNA (PMID 36189433)
- [mono-(2-ethylhexyl)phthalate co-treated with Tretinoin] results in decreased expression of GALNT14 mRNA (PMID 36189433)
- GATA1 protein results in decreased susceptibility to [Lithium Chloride co-treated with Tretinoin] (PMID 19230972)
- [bisphenol F co-treated with Tretinoin] results in decreased expression of GATA2 mRNA (PMID 30951980)
- [bisphenol S co-treated with Tretinoin] results in decreased expression of GATA2 mRNA (PMID 30951980)
- [bisphenol F co-treated with Tretinoin] results in decreased expression of GATA4 mRNA (PMID 30951980)
- [mono-(2-ethylhexyl)phthalate co-treated with Tretinoin] results in increased expression of GATA6 mRNA (PMID 36189433)
- [mono-(2-ethylhexyl)phthalate co-treated with Tretinoin] results in increased expression of GATA6OS mRNA (PMID 36189433)
- [mono-(2-ethylhexyl)phthalate co-treated with Tretinoin] results in increased expression of GBP2 mRNA (PMID 36189433)
- [bisphenol F co-treated with Tretinoin] results in increased expression of GBP5 mRNA (PMID 30951980)
- [bisphenol S co-treated with Tretinoin] results in increased expression of GBP5 mRNA (PMID 30951980)
- [mono-(2-ethylhexyl)phthalate co-treated with Tretinoin] results in increased expression of GBX1 mRNA (PMID 36189433)
- [mono-(2-ethylhexyl)phthalate co-treated with Tretinoin] results in increased expression of GCGR mRNA (PMID 36189433)
- [bisphenol F co-treated with Tretinoin] results in decreased expression of GCNT1 mRNA (PMID 30951980)
- [bisphenol A co-treated with Tretinoin] results in decreased expression of GCNT2 mRNA (PMID 30951980)
- [bisphenol F co-treated with Tretinoin] results in decreased expression of GCNT2 mRNA (PMID 30951980)
- [bisphenol S co-treated with Tretinoin] results in decreased expression of GCNT2 mRNA (PMID 30951980)
- [bisphenol A co-treated with Tretinoin] results in increased expression of GDF1 mRNA (PMID 30951980)
- [bisphenol F co-treated with Tretinoin] results in increased expression of GDF1 mRNA (PMID 30951980)
- [bisphenol S co-treated with Tretinoin] results in increased expression of GDF1 mRNA (PMID 30951980)
- U 0126 inhibits the reaction [Tretinoin results in decreased expression of GDNF protein] (PMID 17026715)
- Tretinoin inhibits the reaction [Dietary Fats promotes the reaction [Lead results in increased expression of GFAP protein]] (PMID 34742682)
- Tretinoin inhibits the reaction [Lead promotes the reaction [Dietary Fats results in increased expression of GFAP protein]] (PMID 34742682)
- [mono-(2-ethylhexyl)phthalate co-treated with Tretinoin] results in decreased expression of GFRA2 mRNA (PMID 36189433)
- [mono-(2-ethylhexyl)phthalate co-treated with Tretinoin] results in increased expression of GFRA4 mRNA (PMID 36189433)
- [bisphenol A co-treated with Tretinoin] results in decreased expression of GGTA1 mRNA (PMID 30951980)
- [bisphenol F co-treated with Tretinoin] results in decreased expression of GGTA1 mRNA (PMID 30951980)
- [bisphenol S co-treated with Tretinoin] results in decreased expression of GGTA1 mRNA (PMID 30951980)
- [bisphenol S co-treated with Tretinoin] results in decreased expression of GHR mRNA (PMID 30951980)
- [mono-(2-ethylhexyl)phthalate co-treated with Tretinoin] results in increased expression of GJB1 mRNA (PMID 36189433)
- [bisphenol A co-treated with Tretinoin] results in increased expression of GJB2 mRNA (PMID 30951980)
- [mono-(2-ethylhexyl)phthalate co-treated with Tretinoin] results in decreased expression of GJB3 mRNA (PMID 36189433)
- [mono-(2-ethylhexyl)phthalate co-treated with Tretinoin] results in decreased expression of GJB4 mRNA (PMID 36189433)
- [bisphenol A co-treated with Tretinoin] results in decreased expression of GKN2 mRNA (PMID 30951980)
- [mono-(2-ethylhexyl)phthalate co-treated with Tretinoin] results in decreased expression of GLDN mRNA (PMID 36189433)
- [bisphenol S co-treated with Tretinoin] results in decreased expression of GLMP mRNA (PMID 30951980)
- [mono-(2-ethylhexyl)phthalate co-treated with Tretinoin] results in increased expression of GLT1D1 mRNA (PMID 36189433)
- [mono-(2-ethylhexyl)phthalate co-treated with Tretinoin] results in decreased expression of GLYATL3 mRNA (PMID 36189433)
- Tretinoin promotes the reaction [SPAG9 protein binds to GNA13 protein] (PMID 16619266)
- [mono-(2-ethylhexyl)phthalate co-treated with Tretinoin] results in increased expression of GNB3 mRNA (PMID 36189433)
- [mono-(2-ethylhexyl)phthalate co-treated with Tretinoin] results in increased expression of GNG4 mRNA (PMID 36189433)
- [mono-(2-ethylhexyl)phthalate co-treated with Tretinoin] results in decreased expression of GNMT mRNA (PMID 36189433)
- [bisphenol A co-treated with Tretinoin] results in decreased expression of GPC4 mRNA (PMID 30951980)
- [mono-(2-ethylhexyl)phthalate co-treated with Tretinoin] results in decreased expression of GPER1 mRNA (PMID 36189433)
- [mono-(2-ethylhexyl)phthalate co-treated with Tretinoin] results in increased expression of GPR157 mRNA (PMID 36189433)
- [mono-(2-ethylhexyl)phthalate co-treated with Tretinoin] results in decreased expression of GPR20 mRNA (PMID 36189433)
- [mono-(2-ethylhexyl)phthalate co-treated with Tretinoin] results in increased expression of GPR55 mRNA (PMID 36189433)
- [mono-(2-ethylhexyl)phthalate co-treated with Tretinoin] results in decreased expression of GPR88 mRNA (PMID 36189433)
- [bisphenol F co-treated with Tretinoin] results in decreased expression of GPRC5A mRNA (PMID 30951980)
- [bisphenol S co-treated with Tretinoin] results in decreased expression of GPRC5A mRNA (PMID 30951980)
- [mono-(2-ethylhexyl)phthalate co-treated with Tretinoin] results in increased expression of GPRC5A mRNA (PMID 36189433)
- [mono-(2-ethylhexyl)phthalate co-treated with Tretinoin] results in increased expression of GPT2 mRNA (PMID 36189433)
- [bisphenol S co-treated with Tretinoin] results in decreased expression of GPX1 mRNA (PMID 30951980)
- [mono-(2-ethylhexyl)phthalate co-treated with Tretinoin] results in decreased expression of GREM1 mRNA (PMID 36189433)
- [mono-(2-ethylhexyl)phthalate co-treated with Tretinoin] results in decreased expression of GREM2 mRNA (PMID 36189433)
- [mono-(2-ethylhexyl)phthalate co-treated with Tretinoin] results in decreased expression of GRID2 mRNA (PMID 36189433)
- [mono-(2-ethylhexyl)phthalate co-treated with Tretinoin] results in increased expression of GRIK3 mRNA (PMID 36189433)
- [bisphenol S co-treated with Tretinoin] results in decreased expression of GRIK4 mRNA (PMID 30951980)
- [mono-(2-ethylhexyl)phthalate co-treated with Tretinoin] results in increased expression of GRIK4 mRNA (PMID 36189433)
- [mono-(2-ethylhexyl)phthalate co-treated with Tretinoin] results in decreased expression of GRIN2C mRNA (PMID 36189433)
- [mono-(2-ethylhexyl)phthalate co-treated with Tretinoin] results in decreased expression of GRM7 mRNA (PMID 36189433)
- [mono-(2-ethylhexyl)phthalate co-treated with Tretinoin] results in increased expression of GSDME mRNA (PMID 36189433)
- [bisphenol F co-treated with Tretinoin] results in decreased expression of GSN mRNA (PMID 30951980)
- [bisphenol S co-treated with Tretinoin] results in decreased expression of GSTM2 mRNA (PMID 30951980)
- [mono-(2-ethylhexyl)phthalate co-treated with Tretinoin] results in increased expression of GSTT3 mRNA (PMID 36189433)
- [mono-(2-ethylhexyl)phthalate co-treated with Tretinoin] results in decreased expression of GTF2A1L mRNA (PMID 36189433)
- [mono-(2-ethylhexyl)phthalate co-treated with Tretinoin] results in decreased expression of GUCY2G mRNA (PMID 36189433)
- [bisphenol A co-treated with Tretinoin] results in decreased expression of GXYLT2 mRNA (PMID 30951980)
- [bisphenol F co-treated with Tretinoin] results in decreased expression of GXYLT2 mRNA (PMID 30951980)
- [bisphenol S co-treated with Tretinoin] results in decreased expression of GXYLT2 mRNA (PMID 30951980)
- [mono-(2-ethylhexyl)phthalate co-treated with Tretinoin] results in decreased expression of GZMA mRNA (PMID 36189433)
- [mono-(2-ethylhexyl)phthalate co-treated with Tretinoin] results in decreased expression of H2-AB1 mRNA (PMID 36189433)
- [bisphenol A co-treated with Tretinoin] affects the expression of H2AC13 mRNA (PMID 30951980)
- [bisphenol F co-treated with Tretinoin] results in increased expression of H2AC13 mRNA (PMID 30951980)
- [bisphenol S co-treated with Tretinoin] results in increased expression of H2AC13 mRNA (PMID 30951980)
- [bisphenol F co-treated with Tretinoin] results in decreased expression of H2AC14 mRNA (PMID 30951980)
- [bisphenol A co-treated with Tretinoin] affects the expression of H2AC24 mRNA (PMID 30951980)
- [bisphenol F co-treated with Tretinoin] affects the expression of H2AC24 mRNA (PMID 30951980)
- [bisphenol S co-treated with Tretinoin] affects the expression of H2AC24 mRNA (PMID 30951980)
- [bisphenol A co-treated with Tretinoin] results in decreased expression of H2BC12 mRNA (PMID 30951980)
